Pathway: protein lipoylation via endogenous pathway
Organism: Danio rerio (Zebrafish) (Brachydanio rerio)

Class: Protein modification

Sub-pathway: protein N(6)-(lipoyl)lysine from octanoyl-[acyl-carrier-protein]
Step 1 of 2: Octanoyl-[acyl-carrier-protein]:protein N-octanoyltransferase LIPT2, mitochondrial, gene lipt2, UniProt Q29R99, EC 2.3.1.181
  octanoyl-[ACP] + L-lysyl-[protein] => N(6)-octanoyl-L-lysyl-[protein] + holo-[ACP] + H(+) [RHEA:17665]
  Location: Mitochondrion
Step 2 of 2: Lipoyl synthase, mitochondrial, gene lias, UniProt Q6PHG4, EC 2.8.1.8
  [[Fe-S] cluster scaffold protein carrying a second [4Fe-4S](2+) cluster] + N(6)-octanoyl-L-lysyl-[protein] + 2 oxidized [2Fe-2S]-[ferredoxin] + 2 S-adenosyl-L-methionine + 4 H(+) = [[Fe-S] cluster scaffold protein] + N(6)-[(R)-dihydrolipoyl]-L-lysyl-[protein] + 4 Fe(3+) + 2 hydrogen sulfide + 2 5'-deoxyadenosine + 2 L-methionine + 2 reduced [2Fe-2S]-[ferredoxin] [RHEA:16585]
  Cofactors: [4Fe-4S] cluster
  Location: Mitochondrion
  Evidence for the pathway: by sequence model
